Pathway figure: Metabolism and Health Impacts of Dietary Sugars
Paper: Metabolism and Health Impacts of Dietary Sugars. Yasmine Henna Alam, et al. J Lipid Atheroscler. 2022 Jan;11(1):20-38. PMC8792817, F1
Text mining of the figure suggests these Homo sapiens genes: GALT, GALE, KHK, MPI, PMM2, XYLB
Text mining of the figure suggests these Mus musculus genes: oh, Galt, Gale, Khk, Hk, Mpi, Pmm2, Xylb

Caption: HK, hexokinase; KHK, ketohexokinase; PGI, phosphoglucose isomerase; PFK1, phosphofructokinase-1; GPDH, glycerol-3-phosphate dehydrogenase; PDHC, pyruvate dehydrogenase complex; MPI, phosphomannose isomerase; PMM2, phosphomannomutase-2; xylA, xylose isomerase; xylB, xylulose kinase; XFP, xylulose-5-phosphate phosphoketolase; araA, L-arabinose isomerase; araB, ribulokinase; araD, ribulose phosphate 4-epimerase; GALK, galactokinase; GALT, galactose-1-phosphate uridyltransferase; GALE, UDP galactose-4-epimerase; GLUT, glucose transporter; SGLT, sodium-glucose linked transporter.
